MNXR198123: 2 3 diketo 5 methylthiopentyl 1 phosphate enolase

Reaction: 2-hydroxy-5-methylsulfanyl-3-oxopent-1-enyl phosphate = 5-methylsulfanyl-2,3-dioxopentyl phosphate
Mass and charge balanced.
EC numbers: 3.1.3.77 (acireductone synthase); 5.3.2.5 (2,3-diketo-5-methylthiopentyl-1-phosphate enolase)

The same reaction in each source database:
- BiGG DM1PE (2 3 diketo 5 methylthiopentyl 1 phosphate enolase): H+ + 2 hydroxy 3 keto 5 methylthiopentenyl 1 phosphate C6H8O6PS = 2,3-diketo-5-methylthio-1-phosphopentane
- Rhea 18769: 5-methylsulfanyl-2,3-dioxopentyl phosphate = 2-hydroxy-5-methylsulfanyl-3-oxopent-1-enyl phosphate
